# 2-Hydroxylamino-4,6-dinitrotoluene
KEGG compound C16393

[Properties]
  Formula: C7H7N3O5
  Exact mass: 213.0386
  Mol weight: 213.1476

[Reactions]
  2 4-Hydroxylamino-2,6-dinitrotoluene + 2 2-Hydroxylamino-4,6-dinitrotoluene + Oxygen <=> 2 2,4',6,6'-Tetranitro-2',4-azoxytoluene + 4 H2O (R08037)
  4 2-Hydroxylamino-4,6-dinitrotoluene + Oxygen <=> 2 4,4',6,6'-Tetranitro-2,2'-azoxytoluene + 4 H2O (R08038)
  Trinitrotoluene + 2 NADH + 2 H+ <=> 2-Hydroxylamino-4,6-dinitrotoluene + 2 NAD+ + H2O (R08042, EC 1.-.-.-)
  2-Hydroxylamino-4,6-dinitrotoluene + NADH + H+ <=> 2-Amino-4,6-dinitrotoluene + NAD+ + H2O (R08043, EC 1.7.1.-)

[Pathways]
  Nitrotoluene degradation (map00633)
  Microbial metabolism in diverse environments (map01120)

[Cross-references]
  CAS: 59283-76-0
  PubChem: 47205691
  ChEBI: 19644
  NIKKAJI: J429.387H
